1-O-(1Z-alkenyl)-sn-glycero-3-phosphocholine
============================================

SwissLipids class SLM:000049329.
Abbreviation: LPC(P-)
Synonyms: Lysophosphatidylcholine (P-)
Parent class: 1-O-(alk-1-enyl)-glycero-3-phosphocholine
Formula: C10H21NO6PR
SMILES: C[N+](C)(C)CCOP([O-])(=O)OC[C@H](O)COC=C/[*]
ChEBI: CHEBI:77287
Lipid structures in the class: 18
PMIDs: 12176993, 16704971, 17182612, 18285344, 18287005, 21515882

(9Z)-octadecenoyl-CoA + 1-O-(1Z-alkenyl)-sn-glycero-3-phosphocholine => CoA + 1-O-(1Z)-alkenyl-2-(9Z)-octadecenoyl-sn-glycero-3-phosphocholine (RHEA:37628), catalysed by Mboat2 (Mus musculus)
acetyl-CoA + 1-O-(1Z-alkenyl)-sn-glycero-3-phosphocholine => CoA + 1-O-(1Z)-alkenyl-2-acetyl-sn-glycero-3-phosphocholine (RHEA:37712), catalysed by Lpcat2 (Mus musculus)
hexadecanoyl-CoA + 1-O-(1Z-alkenyl)-sn-glycero-3-phosphocholine => CoA + 1-(Z)-alk-1-enyl-2-palmitoyl-sn-glycero-3-phosphocholine (RHEA:37820), catalysed by Lpcat1 (Mus musculus)
1-O-(1Z-alkenyl)-sn-glycero-3-phosphocholine + H2O => 1-O-(1Z-alkenyl)-sn-glycero-3-phosphate + H+ + choline (RHEA:41589), catalysed by Enpp2 (Rattus norvegicus), ENPP2 (Homo sapiens)
H2O + 1-O-(1Z-alkenyl)-sn-glycero-3-phosphocholine => choline alfoscerate + alpha-CH2-containing aldehyde (RHEA:22545), catalysed by Tmem86b (Rattus norvegicus), TMEM86B (Homo sapiens)
Proteins acting on it or on its members in Mus musculus (Mouse): Mboat2 (Membrane-bound glycerophospholipid O-acyltransferase 2), Lpcat2 (Lysophosphatidylcholine acyltransferase 2), Lpcat1 (Lysophosphatidylcholine acyltransferase 1)
Proteins acting on it or on its members in Rattus norvegicus (Rat): Enpp2 (Autotaxin), Tmem86b (Lysoplasmalogenase TMEM86B)
Proteins acting on it or on its members in Homo sapiens (Human): ENPP2 (Autotaxin), TMEM86B (Lysoplasmalogenase TMEM86B)